Hydrogen sulfide biosynthesis in Hyperthermus butylicus (strain DSM 5456 / JCM 9403 / PLM1-5)

Class: Sulfur metabolism

Sub-pathway: sulfite from sulfate
Step 1 of 3: Sulfate adenylyltransferase, gene sat (Hbut_1499), UniProt A2BMW0, EC 2.7.7.4
  sulfate + ATP + H(+) = adenosine 5'-phosphosulfate + diphosphate [RHEA:18133]
  Evidence for the pathway: by sequence model
